Candidate Homo sapiens genes, from OCR of the figure and alias matching: TLR4, NLRP3, KEAP1

Caption: A proposed model depicting the possible mechanism of bta-miR-223 on mediating inflammatory injuries and oxidative stress via regulation of NLRP3 inflammasome and Keap1/Nrf2 pathway.
Paper: MicroRNA miR-223 modulates NLRP3 and Keap1, mitigating lipopolysaccharide-induced inflammation and oxidative stress in bovine mammary epithelial cells and murine mammary glands. Man Zhou, et al. Vet Res. 2023 Sep 14;54(NA):78. PMC10503159, F9
Pathway figure: Proposed model depicting the possible mechanism of bta-miR-223 on mediating inflammatory injuries and oxidative stress via regulation of NLRP3 inflammasome and Keap1/Nrf2 pathway
